ykoK - Streptococcaceae
Streptococcaceae, RegPrecise 3

Biological process: Magnesium homeostasis
Effector: Magnesium ion, (Mg2+)
Regulator family: RF00380
Regulator type: RNA regulatory element
Genomes: Lactococcus lactis subsp. cremoris SK11 (1 genes); Lactococcus lactis subsp. lactis Il1403 (1 genes); Streptococcus mitis B6 (1 genes); Streptococcus sanguinis SK36 (2 genes); Streptococcus gordonii str. Challis substr. CH1 (1 genes)

Regulated gene orthologs, most conserved first:
- mgtB (Mg(2+) transport ATPase, P-type (EC 3.6.3.2)): 5 of 5 genomes (LACR_1370, L85514, smi_1923, SSA_1734, SGO_1634)
